5-phospho-alpha-D-ribose 1-diphosphate biosynthesis in Thermotoga maritima (strain ATCC 43589 / DSM 3109 / JCM 10099 / NBRC 100826 / MSB8)

Class: Metabolic intermediate biosynthesis

Sub-pathway: 5-phospho-alpha-D-ribose 1-diphosphate from D-ribose 5-phosphate (route I)
Step 1 of 1: Ribose-phosphate pyrophosphokinase, gene prs (TM_1628), UniProt Q9X1W3, EC 2.7.6.1
  D-ribose 5-phosphate + ATP = 5-phospho-alpha-D-ribose 1-diphosphate + AMP + H(+) [RHEA:15609]
  Cofactors: Mg(2+)
  Location: Cytoplasm
  Evidence for the pathway: by sequence model
